tetrahydroberberine oxidase
EC 1.3.3.8
Class: Oxidoreductases > Acting on the CH-CH group of donors > With oxygen as acceptor
Systematic name: (S)-tetrahydroberberine:oxygen oxidoreductase
Also called: (S)-THB oxidase

[Reaction]
(S)-tetrahydroberberine + 2 O2 = berberine + 2 H2O2

[Reactions in KEGG]
Isocorypalmine + 2 Oxygen <=> Columbamine + 2 Hydrogen peroxide (R03722)
Dihydrosanguinarine + Oxygen + H+ <=> Sanguinarine + Hydrogen peroxide (R04703)
Tetrahydropalmatine + 2 Oxygen + H+ <=> Palmatine + 2 Hydrogen peroxide (R08795)
(S)-Tetrahydropapaverine + 2 Oxygen <=> Papaverine + 2 Hydrogen peroxide (R11748)
(S)-Canadine + 2 Oxygen + H+ <=> Berberine + 2 Hydrogen peroxide (R02880)

[Substrates]
(S)-tetrahydroberberine; O2

[Products]
berberine; H2O2

[Pathways]
Isoquinoline alkaloid biosynthesis (map00950)
Metabolic pathways (map01100)
Biosynthesis of secondary metabolites (map01110)

[Comment]
The enzyme from Berberis sp. is a flavoprotein; that from Coptis japonica is not. (R)-Tetrahydroberberines are not oxidized.

[Orthologs]
tetrahydroprotoberberine oxidase / dihydrobenzophenanthridine oxidase (STOX, DBOX, K22089)

[History]
EC 1.3.3.8 created 1990 (EC 1.5.3.8 created 1989, incorporated 1992)

[References]
Amann M et al. (S)-Tetrahydroprotoberberine oxidase the final enzyme in protoberberine biosynthesis. Tetrahedron Lett 25:953-954 (1984)
Okada N et al. Purification and characterization of (S)-tetrahydroberberine oxidase from cultured Coptis japonica cells. Phytochemistry 27:979-982 (1988)
